Reaction: a tetragalactosyldiacylglycerol (MNXM148850) + a 1,2-diacyl-sn-glycerol (MNXM738562) = a trigalactosyldiacylglycerol (MNXM731447) + a 1,2-diacyl-3-O-(beta-D-galactopyranosyl)-sn-glycerol (MNXM741361)
Mass and charge balanced.
Compounds:
- a tetragalactosyldiacylglycerol (MNXM148850; metacycM:Tetragalactosyldiacylglycerol), C29H46O25*2, charge 0, SMILES [*]C(=O)OC[C@H](CO[C@@H]1O[C@H](CO[C@@H]2O[C@H](CO[C@@H]3O[C@H](CO[C@@H]4O[C@H](CO)[C@H](O)[C@H](O)[C@H]4O)[C@H](O)[C@H](O)[C@H]3O)[C@H](O)[C@H](O)[C@H]2O)[C@H](O)[C@H](O)[C@H]1O)OC([*])=O
- a 1,2-diacyl-sn-glycerol (MNXM738562; metacycM:DIACYLGLYCEROL), C5H6O5*2, charge 0, SMILES [*]C(=O)OC[C@H](CO)OC([*])=O
- a trigalactosyldiacylglycerol (MNXM731447; metacycM:CPD-10364), C23H36O20*2, charge 0, SMILES [*]C(=O)OC[C@H](CO[C@@H]1O[C@H](CO[C@@H]2O[C@H](CO[C@@H]3O[C@H](CO)[C@H](O)[C@H](O)[C@H]3O)[C@H](O)[C@H](O)[C@H]2O)[C@H](O)[C@H](O)[C@H]1O)OC([*])=O
- a 1,2-diacyl-3-O-(beta-D-galactopyranosyl)-sn-glycerol (MNXM741361; metacycM:D-Galactosyl-12-diacyl-glycerols), C11H16O10*2, charge 0, SMILES [*]C(=O)OC[C@H](CO[C@@H]1O[C@H](CO)[C@H](O)[C@H](O)[C@H]1O)OC([*])=O

The same reaction in each source database:
- MetaCyc: a 1,2-diacyl-3-O-(beta-D-galactopyranosyl)-sn-glycerol + a trigalactosyldiacylglycerol => a tetragalactosyldiacylglycerol + a 1,2-diacyl-sn-glycerol

Names: galactolipid galactosyltransferase
EC numbers: 2.4.1.184 (galactolipid galactosyltransferase)
Source identifiers: MetaCyc RXN-16635
MetaNetX MNXR120254
